Pathway: phosphatidylethanolamine biosynthesis
Organism: Sphingopyxis alaskensis (strain DSM 13593 / LMG 18877 / RB2256) (Sphingomonas alaskensis)

Class: Phospholipid metabolism

Sub-pathway: phosphatidylethanolamine from CDP-diacylglycerol
Step 2 of 2: Phosphatidylserine decarboxylase proenzyme, gene psd (Sala_1963), UniProt Q1GRP7, EC 4.1.1.65
  a 1,2-diacyl-sn-glycero-3-phospho-L-serine + H(+) = a 1,2-diacyl-sn-glycero-3-phosphoethanolamine + CO2 [RHEA:20828]
  Cofactors: pyruvate
  Location: Cell membrane; Peripheral membrane protein
  Function: Catalyzes the formation of phosphatidylethanolamine (PtdEtn) from phosphatidylserine (PtdSer).
  Evidence for the pathway: by sequence model
